Warburg effect altering cellular metabolism to maximize use of glycolysis and Kreb’s cycle intermediates for biosynthesis of lipids, proteins, and nucleotides for viral and cancer cell reproduction
Viruses and tumor cell microenvironment: A brief summary. Russell L. Blaylock. Surg Neurol Int. 2019;10:160. PMC6744725, F6

Warburg effect altering cellular metabolism to maximize use of glycolysis and Kreb’s cycle intermediates for biosynthesis of lipids, proteins, and nucleotides for viral and cancer cell reproduction. Demonstrating glutaminolysis pathway for converting glutamine to glutamate and then to alpha-ketoglutarate within Kreb’s cycle, used for biosynthesis of substrates.
